Pathway: L-arginine biosynthesis
Organism: Rhodococcus opacus (strain B4)

Class: Amino-acid biosynthesis

Sub-pathway: L-arginine from L-ornithine and carbamoyl phosphate
Step 2 of 3: Argininosuccinate synthase, gene argG (ROP_06810), UniProt C1ASZ6, EC 6.3.4.5
  L-citrulline + L-aspartate + ATP = 2-(N(omega)-L-arginino)succinate + AMP + diphosphate + H(+) [RHEA:10932]
  Location: Cytoplasm
  Evidence for the pathway: by sequence model
Step 3 of 3: Argininosuccinate lyase, gene argH (ROP_06800), UniProt C1ASZ5, EC 4.3.2.1
  2-(N(omega)-L-arginino)succinate = fumarate + L-arginine [RHEA:24020]
  Location: Cytoplasm
  Evidence for the pathway: by sequence model
